Organism: Homo sapiens
Modification: phosphorylation

Substrates and sites (the sources may list a subunit or partner of the modifying enzyme):
AMPH: Ser272 [HPRD, PhosphoSite, phosphoELM]; Ser276 [HPRD, PhosphoSite, phosphoELM]; Ser285 [HPRD, PhosphoSite, phosphoELM]
CDC25A: Ser40 [SIGNOR; PMID 28192398]; Ser88 [SIGNOR; PMID 28192398]
CDK16: Ser169 [HPRD, PhosphoSite, phosphoELM]
CDKN1A: Ser130 [HPRD, PhosphoSite, REACH, SIGNOR, Sparser, phosphoELM; PMID 16508017, 19440234, 22375140, 25121590]
CDKN1B: Ser10 [HPRD, PhosphoSite, RLIMS-P, SIGNOR, phosphoELM; PMID 16160006]; Thr187 [HPRD, PhosphoSite, REACH, RLIMS-P, SIGNOR, phosphoELM; PMID 16160006, 22375140, 24086175]
CELF1: Ser302 [PhosphoSite]; Ser328 [PhosphoSite]
CSNK2A1: Thr344 [HPRD, PhosphoSite, phosphoELM]; Thr360 [HPRD, PhosphoSite, phosphoELM]; Ser362 [HPRD, PhosphoSite, phosphoELM]; Ser370 [HPRD, PhosphoSite, phosphoELM]
CSNK2B: Ser209 [HPRD, PhosphoSite, phosphoELM]
CTNNB1: Ser45 [HPRD, KEA, PhosphoSite, REACH, SIGNOR, Sparser, phosphoELM; PMID 17208333]
DAB1: Ser491 [HPRD, PhosphoSite, phosphoELM]; Ser515 [HPRD, phosphoELM]
EGLN2: Ser130 [PhosphoSite, REACH, RLIMS-P; PMID 26644182]
ELAVL1: Ser202 [PhosphoSite, Sparser; PMID 32047552]
ESR1: Ser104 [HPRD, PhosphoSite, phosphoELM]; Ser106 [HPRD, PhosphoSite, phosphoELM]
FLNA: Ser1459 [PhosphoSite]; Ser2152 [PhosphoSite]
FOXM1: Ser451 [PhosphoSite]; Ser489 [PhosphoSite]; Ser508 [PhosphoSite]; Thr510 [PhosphoSite]; Ser522 [PhosphoSite]; Ser527 [PhosphoSite]; Ser546 [PhosphoSite]; Thr548 [PhosphoSite]; Ser560 [PhosphoSite]; Thr600 [PhosphoSite]; Thr611 [PhosphoSite]; Thr620 [PhosphoSite]; Thr627 [PhosphoSite]; Thr638 [PhosphoSite]; Thr649 [HPRD, PhosphoSite, phosphoELM]; Thr658 [HPRD, PhosphoSite, phosphoELM]; Thr665 [HPRD, PhosphoSite, phosphoELM]; Ser704 [PhosphoSite]; Ser742 [HPRD, PhosphoSite, phosphoELM]
FOXO3: Ser325 [REACH, SIGNOR; PMID 28778953]
FZR1: Ser151 [HPRD, PhosphoSite, phosphoELM]; Ser163 [HPRD, PhosphoSite, phosphoELM]
GRIN2A: Ser1232 [HPRD, phosphoELM]
KIF11: Thr926 [HPRD, PhosphoSite, phosphoELM]
LMNA: Thr19 [HPRD, PhosphoSite, phosphoELM]; Ser22 [HPRD, PhosphoSite, phosphoELM]
LMNB1: Ser23 [HPRD, PhosphoSite, phosphoELM]; Ser393 [HPRD, PhosphoSite, phosphoELM]
MAP2K1: Thr286 [HPRD, PhosphoSite, phosphoELM]
MAPT: Ser537 [HPRD, PhosphoSite, phosphoELM]; Thr540 [HPRD, PhosphoSite, phosphoELM]; Thr547 [HPRD, PhosphoSite, phosphoELM]; Thr552 [HPRD, PhosphoSite, phosphoELM]; Thr566 [HPRD, PhosphoSite, phosphoELM]; Ser570 [HPRD, PhosphoSite, phosphoELM]; Thr708 [HPRD, PhosphoSite, phosphoELM]; Ser731 [HPRD, PhosphoSite, phosphoELM]; Ser739 [HPRD, PhosphoSite, phosphoELM]
MIR9-1HG: Ser60 [phosphoELM]
MYOD1: Ser201 [phosphoELM]
NDEL1: Thr245 [SIGNOR; PMID 12796778]
NES: Thr315 [HPRD, PhosphoSite, phosphoELM]; Thr1299 [HPRD, phosphoELM]
NPM1: Thr199 [HPRD, PhosphoSite, REACH, phosphoELM; PMID 20333249, 27998958]
PAK1: Thr212 [HPRD, PhosphoSite, phosphoELM]
PFKFB3: Thr463 [PhosphoSite]; Ser467 [PhosphoSite]
PFKP: Ser679 [SIGNOR; PMID 28607489]
PKM: Ser37 [PhosphoSite, REACH, SIGNOR, Sparser; PMID 34185676, 28607489]
PPP1CA: Thr331 [HPRD, PhosphoSite, phosphoELM]
PPP1R1B: Thr75 [HPRD, PhosphoSite, phosphoELM]
PRDX1: Thr90 [SIGNOR; PMID 11986303]
PSEN1: Thr354 [HPRD, PhosphoSite, phosphoELM]
PTPN1: Ser386 [HPRD, PhosphoSite, phosphoELM]
RAB4A: Ser204 [HPRD, PhosphoSite, phosphoELM]
RB1: Ser249 [HPRD, PhosphoSite, phosphoELM]; Thr252 [HPRD, PhosphoSite, phosphoELM]; Thr373 [HPRD, PhosphoSite, phosphoELM]; Ser612 [HPRD, PhosphoSite, phosphoELM]; Ser780 [HPRD, PhosphoSite, REACH, Sparser; PMID 21705135, 25549286, 29372101, 29408328]; Ser788 [HPRD, PhosphoSite]; Ser795 [HPRD, PhosphoSite, REACH; PMID 29372101, 30123094]; Ser807 [HPRD, PhosphoSite, REACH, phosphoELM; PMID 25675863]; Ser811 [HPRD, PhosphoSite, REACH, SIGNOR, phosphoELM; PMID 15809340, 21705135, 25675863]; Thr821 [HPRD, PhosphoSite, RLIMS-P, dbPTM, phosphoELM; PMID 15809340, 16360038, 19413330, 19690332]; Thr826 [HPRD, PhosphoSite, phosphoELM]
RBL2: Thr401 [HPRD, KEA, PhosphoNetworks, PhosphoSite, SIGNOR, phosphoELM; PMID 11157749]; Ser413 [HPRD, PhosphoSite, phosphoELM]; Thr417 [HPRD, PhosphoNetworks, PhosphoSite, phosphoELM]; Thr642 [HPRD, PhosphoNetworks, PhosphoSite, phosphoELM]; Ser662 [HPRD, PhosphoNetworks, PhosphoSite, phosphoELM]; Ser672 [HPRD, KEA, PhosphoNetworks, PhosphoSite, SIGNOR, phosphoELM; PMID 11157749]; Ser688 [HPRD, PhosphoSite, phosphoELM]; Thr694 [HPRD, PhosphoNetworks, PhosphoSite, phosphoELM]; Ser1035 [HPRD, KEA, PhosphoNetworks, PhosphoSite, SIGNOR, phosphoELM; PMID 11157749]; Ser1044 [HPRD, PhosphoNetworks, PhosphoSite, phosphoELM]; Ser1068 [HPRD, PhosphoNetworks, PhosphoSite, phosphoELM]; Ser1080 [HPRD, PhosphoNetworks, PhosphoSite, phosphoELM]; Thr1097 [HPRD, PhosphoNetworks, PhosphoSite, phosphoELM]; Ser1112 [HPRD, PhosphoNetworks, PhosphoSite, phosphoELM]
RUNX1: Ser21 [SIGNOR; PMID 21059642]; Ser48 [PhosphoSite]; Ser249 [SIGNOR; PMID 16046550]; Ser266 [SIGNOR; PMID 16046550]; Thr273 [SIGNOR; PMID 16046550]; Ser276 [HPRD, PhosphoSite, SIGNOR; PMID 16046550, 21059642]; Ser293 [PhosphoSite]; Thr300 [PhosphoSite]; Ser303 [HPRD, PhosphoSite]; Ser397 [SIGNOR; PMID 21059642]; Ser424 [PhosphoSite]
SRC: Ser75 [HPRD, PhosphoSite, phosphoELM]
STMN1: Ser38 [HPRD, PhosphoSite, phosphoELM]
SYN1: Ser551 [HPRD, PhosphoSite, phosphoELM]
TFE3: Ser246 [PhosphoSite]
TFEB: Ser114 [PhosphoSite]; Ser142 [PhosphoSite]; Thr331 [PhosphoSite]; Ser467 [PhosphoSite]
TP53: Ser33 [HPRD, PhosphoSite, phosphoELM]; Arg249 [PhosphoSite]
TSC2: Ser1217 [PhosphoSite, SIGNOR; PMID 32294430]; Ser1452 [PhosphoSite, SIGNOR; PMID 32294430]

Enzyme: CDK6
Protein name: Cyclin-dependent kinase 6